SynGO synapse annotation of Itsn1
GO-CAM causal activity model. Organism: Rattus norvegicus.
Rationale: Figure 4: Confocal imaging of hippocampal neuronal cultures with co-staining for Homer1c-mCherry and GFP-Itsn1L (ITSN1) show this protein is localized at the postsynapse. Instead of GFP tagging, endogenous ITSN1 was also tagged using CRISPR/Cas-9. Figure 5: time-lapse experiments on neurons co-expressing Homer1c and fluorophore-tagged ITSN1 showed high association with PSDs. Figure 6: to dissect the spatial organization of endocytic proteins relative to the clathrin structure at the endocytic zone (EZ), authors used two-color single-molecule localization microscopy (SMLM). Halo-CLCa co-transfected with GFP-tagged ITSN1 showed that it was often distributed in smaller patches around and sometimes within the EZ marked by CLCa.. Experimental description: M&M: "Hippocampal cultures were prepared from brain of embryonic day 18 (E18) Wistar rats (both genders) as described before (Scheefhals et al., 2019)" "The knock-in constructs for GFP-Eps15, GFP-Itsn1 and GFP-Dyn2 were designed and cloned as described previously (Willems et al., 2020)" GFP-Intersectin Long (Addgene plasmid #47395) was a gift from Peter McPherson.

Annotated activities:
1. activity of Itsn1 [cell-based assay, confocal microscopy, knockout, over expression analysis, super-resolution microscopy: PMID 35072626]
   occurs in: postsynaptic endocytic zone (part of hippocampal formation) [PMID 35072626]

Gene products: Itsn1